SBML model, repository Nurtal/IDT_SjS_map: sjd_map_reduced (part 2 of 4)

Created by CaSQ 1.3.3

- ETS1: symbol sa1697; levels 0-1
- SP100: symbol sa1698; levels 0-1
- MMP9: symbol sa1699; levels 0-1
- Matrix_degradation_phenotype: symbol sa1700; levels 0-1
- Angiogenesis_phenotype: symbol sa1703; levels 0-1
- VEGFA: symbol sa1705; levels 0-1; fixed
- MIR181D_antisense_rna: symbol sa1708; levels 0-1; fixed
- GLUT1_rna: symbol sa1710; levels 0-1; fixed
- GLUT1: symbol sa1711; levels 0-1
- FLT3LG: symbol sa1717; levels 0-1; fixed
- CXCL1_Extracellular_ligands: symbol sa1721; levels 0-1; fixed
- CD80,86: symbol sa1725; levels 0-1
- HLA-C: symbol sa1726; levels 0-1
- HLA-B: symbol sa1727; levels 0-1
- HLA-A: symbol sa1728; levels 0-1
- HLA-G: symbol sa1729; levels 0-1
- HLA-H: symbol sa1730; levels 0-1
- HLA-DRA: symbol sa1731; levels 0-1
- HLA-DRB4: symbol sa1732; levels 0-1
- HLA-DQA1: symbol sa1733; levels 0-1
- HLA-DQA2: symbol sa1734; levels 0-1
- IFI27_rna: symbol sa1736; levels 0-1
- IFI27: symbol sa1737; levels 0-1
- LXA4: symbol sa1739; levels 0-1; fixed
- CCL23: symbol sa1740; levels 0-1; fixed
- CCL21_Extracellular_ligands: symbol sa1742; levels 0-1; fixed
- XCL1: symbol sa1743; levels 0-1; fixed
- XCL2: symbol sa1744; levels 0-1; fixed
- CD80: symbol sa1745; levels 0-1; fixed
- CD86: symbol sa1746; levels 0-1; fixed
- NFKBIA: symbol sa1761; levels 0-1
- SHISA5: symbol sa1762; levels 0-1
- CCL3: symbol sa1763; levels 0-1
- CCL4: symbol sa1764; levels 0-1
- MDM2_rna: symbol sa1766; levels 0-1; KEGG hsa04115
- STAT3_phosphorylated: symbol sa1768; levels 0-1
- STAT3 homodimer_phosphorylated_Cell: symbol sa1769; levels 0-1
- STAT3 homodimer_phosphorylated_nucleus: symbol sa1771; levels 0-1

Logical rules
- IFNA/IFNAR_complex: level 1 if sa10 = 1 and csa1 = 1; otherwise 0
   inputs: IFNA_Extracellular_ligands (activates), IFNAR_complex (activates)
- IFNB/IFNAR_complex: level 1 if sa254 = 1 and csa1 = 1; otherwise 0
   inputs: IFNB1_Extracellular_ligands (activates), IFNAR_complex (activates)
- STAT1/STAT2/IRF9_complex_Cell: level 1 if sa16 = 1 and csa4 = 1; otherwise 0
   inputs: IRF9 (activates), STAT1/STAT2_complex (activates)
- STAT1/STAT2_complex: level 1 if sa20 = 1 and sa21 = 1; otherwise 0
   inputs: STAT1_phosphorylated (activates), STAT2_phosphorylated (activates)
- STAT1/STAT2/IRF9_complex_nucleus: level 1 if csa5 = 1 and sa408 = 1; otherwise 0
   inputs: STAT1/STAT2/IRF9_complex_Cell (activates), KPNB1 (activates)
- IRAK4/IRAK1,2/IRAKM_complex: level 1 if sa122 = 1 or csa84 = 1 or csa82 = 1; otherwise 0
   inputs: MYD88 (activates), TLR1/TLR2/CD14_complex (activates), TLR2/TLR6/CD36_complex (activates)
   https://reactome.org/content/detail/R-HSA-975138 https://reactome.org/content/detail/R-HSA-975871 https://reactome.org/content/detail/R-HSA-975155
- RIPK1/TRAF2/TRAF5_complex: level 1 if sa1345 = 1; otherwise 0
   inputs: TRADD (activates)
- NFKB2/RELB_complex: level 1 if csa39 = 1 or sa1209 = 1 or sa141 = 1; otherwise 0
   inputs: CHUK/CHUK_complex (activates), PRMT5 (activates), NFKB2_rna (activates)
   PMID 38156384, PMID 23684423
- LPS/CD14/TL4/LY96_complex: level 1 if sa118 = 1 and csa76 = 1; otherwise 0
   inputs: LPS_simple_molecule (activates), TLR4/LY96_complex (activates)
   https://reactome.org/content/detail/R-HSA-166016 https://reactome.org/content/detail/R-HSA-168898 https://reactome.org/content/detail/R-HSA-937061
- BAFF-APRIL/TACI_complex: level 1 if sa66 = 1 and sa68 = 1 or sa65 = 1 and sa68 = 1; otherwise 0
   inputs: TNFSF13 (activates), TNFRSF13B (activates), TNFSF13B_Extracellular_ligands (activates)
   https://reactome.org/content/detail/R-HSA-5668541 https://reactome.org/content/detail/R-HSA-5668541
- TLR8/ssRNA_complex: level 1 if sa206 = 1; otherwise 0
   inputs: ssRNA_simple_molecule (activates)
   https://reactome.org/content/detail/R-HSA-168181 https://reactome.org/content/detail/R-HSA-168898
- TAB1/TAB2/TAB3_complex: level 1 if sa131 = 1 or csa175 = 1; otherwise 0
   inputs: TRAF6 (activates), RIPK1/TRAF2/TRAF5_complex (activates)
   https://reactome.org/content/detail/R-HSA-168164 https://reactome.org/content/detail/R-HSA-975138 https://reactome.org/content/detail/R-HSA-975871 https://reactome.org/content/detail/R-HSA-975155
- CHUK/IKBKB/IKBKG_complex: level 1 if (sa248 = 1 or sa187 = 1 or csa110 = 1 or sa780 = 1 or csa175 = 1 or csa197 = 1 or sa1649 = 1 or sa1656 = 1 or csa201 = 1 or csa20 = 1 or sa131 = 1 or sa456 = 1) and sa1081 = 0 and sa1079 = 0 and sa1080 = 0 and sa1082 = 0; otherwise 0
   inputs: MAP3K7_phosphorylated (activates), EDARADD (activates), LTA/TNFR2_complex (activates), NLRC5 (inhibits), NLRX1 (inhibits), USP18 (inhibits), IKBIP (inhibits), AKT (activates), RIPK1/TRAF2/TRAF5_complex (activates), CARD11/BCL10/MALT1_complex (activates), GBP1 (activates), GBP5 (activates), VEGFA/VEGFR2_complex (activates), BAFF/BAFFR_complex (activates), TRAF6 (activates), RSAD2 (activates)
   PMID 38156384, PMID 33159795, PMID 22513453, PMID 36362017
   https://reactome.org/content/detail/R-HSA-983705 https://reactome.org/content/detail/R-HSA-2871837 https://reactome.org/content/detail/R-HSA-9758274 https://reactome.org/content/detail/R-HSA-168164 https://reactome.org/content/detail/R-HSA-975138 https://reactome.org/content/detail/R-HSA-975871
- RELA/NFKB1_complex: level 1 if csa35 = 1; otherwise 0
   inputs: NFKB1/RELA_complex (activates)
   https://reactome.org/content/detail/R-HSA-983705 https://reactome.org/content/detail/R-HSA-2871837 https://reactome.org/content/detail/R-HSA-9758274
- TLR1/TLR2/CD14_complex: level 1 if sa1176 = 1; otherwise 0
   inputs: PG_simple_molecule (activates)
   PMID 30671484
   https://reactome.org/content/detail/R-HSA-181438 https://reactome.org/content/detail/R-HSA-168179 https://reactome.org/content/detail/R-HSA-168898
- TLR4/LY96_complex: level 1 if sa856 = 1; otherwise 0
   inputs: TLR4_rna (activates)
- TLR10L/TLR10_complex: level 1 if sa1247 = 1; otherwise 0
   inputs: TLR10_ligand_simple_molecule (activates)
   https://reactome.org/content/detail/R-HSA-168142 https://reactome.org/content/detail/R-HSA-168898
- TLR3/dsRNA/PolyIC_complex: level 1 if sa214 = 1; otherwise 0
   inputs: dsRNA/polyIC_simple_molecule (activates)
   https://reactome.org/content/detail/R-HSA-168164 https://reactome.org/content/detail/R-HSA-168898
- TLR5/flagellin_complex: level 1 if sa629 = 1; otherwise 0
   inputs: flagellin_simple_molecule (activates)
   https://reactome.org/content/detail/R-HSA-168176 https://reactome.org/content/detail/R-HSA-168898
- TNF/TNFR1_complex: level 1 if sa1168 = 1; otherwise 0
   inputs: TNF_Extracellular_ligands (activates)
- IKBKE/TBK1_complex: level 1 if sa238 = 1; otherwise 0
   inputs: TRAF3 (activates)
   https://reactome.org/content/detail/R-HSA-168164 https://reactome.org/content/detail/R-HSA-937061
- MTORC1_complex: level 1 if sa780 = 1; otherwise 0
   inputs: AKT (activates)
   PMID 37322372
- LTA/TNFR2_complex: level 1 if sa798 = 1 and sa796 = 1; otherwise 0
   inputs: LTA (activates), TNFRSF1B (activates)
   PMID 34108972
   https://reactome.org/content/detail/R-HSA-5668541
- CpG_DNA/TLR9_complex: level 1 if sa219 = 1; otherwise 0
   inputs: CpG_DNA_simple_molecule (activates)
   https://reactome.org/content/detail/R-HSA-168138 https://reactome.org/content/detail/R-HSA-168898
- TLR2/TLR6/CD36_complex: level 1 if sa1176 = 1; otherwise 0
   inputs: PG_simple_molecule (activates)
   PMID 30671484
   https://reactome.org/content/detail/R-HSA-181438 https://reactome.org/content/detail/R-HSA-168188 https://reactome.org/content/detail/R-HSA-168898
- XCL1-XCL2/XCR1_complex: level 1 if sa1743 = 1 and sa678 = 1 or sa1744 = 1 and sa678 = 1; otherwise 0
   inputs: XCL1 (activates), XCR1 (activates), XCL2 (activates)
   https://reactome.org/content/detail/R-HSA-380108
- Ag/IgG/FCGR1A_complex: level 1 if csa139 = 1 and sa1032 = 1; otherwise 0
   inputs: Ag/IgG_complex (activates), FCGR1A (activates)
- Ag/IgG/FCGR3A_complex: level 1 if csa139 = 1; otherwise 0
   inputs: Ag/IgG_complex (activates)
   https://reactome.org/content/detail/R-HSA-2029481
- MHC1/B2M/TCR_complex: level 1 if csa127 = 1 and csa126 = 1; otherwise 0
   inputs: MHC1/B2M_complex (activates), TCR_complex (activates)
- CD27/CD70_complex: level 1 if sa861 = 1; otherwise 0
   inputs: CD27 (activates)
   https://reactome.org/content/detail/R-HSA-5668541
- Ag/IgG/FCGR2A_complex: level 1 if csa139 = 1; otherwise 0
   inputs: Ag/IgG_complex (activates)
   https://reactome.org/content/detail/R-HSA-2029481
- CXCL9-10-11/CXCR3_complex: level 1 if sa1470 = 1 and sa693 = 1 or sa1469 = 1 and sa693 = 1 or sa1468 = 1 and sa693 = 1; otherwise 0
   inputs: CXCL9_Extracellular_ligands (activates), CXCR3 (activates), CXCL10_Extracellular_ligands (activates), CXCL11_Extracellular_ligands (activates)
- CXCL1/CXCR2_complex: level 1 if sa1721 = 1 and sa686 = 1; otherwise 0
   inputs: CXCL1_Extracellular_ligands (activates), CXCR2 (activates)
- CXCL13/CXCR5_complex: level 1 if sa803 = 1; otherwise 0
   inputs: CXCL13 (activates)
   https://reactome.org/content/detail/R-HSA-380108
- CCL19/CCRL2_complex: level 1 if sa715 = 1; otherwise 0
   inputs: CCL19_Extracellular_ligands (activates)
   https://reactome.org/content/detail/R-HSA-380108
- CXCL16/CXCR6_complex: level 1 if sa706 = 1; otherwise 0
   inputs: CXCL16 (activates)
   https://reactome.org/content/detail/R-HSA-380108
- CD40LG/CD40_complex: level 1 if sa760 = 1 and sa759 = 1; otherwise 0
   inputs: CD40LG (activates), CD40 (activates)
   https://reactome.org/content/detail/R-HSA-5668541
- RANKL/RANK_complex: level 1 if sa792 = 1; otherwise 0
   inputs: TNFSF11 (activates)
   https://reactome.org/content/detail/R-HSA-5668541
- Calmodulin/Ca2+_complex: level 1 if sa363 = 1 and sa362 = 1 and sa1245 = 0; otherwise 0
   inputs: CALM1 (activates), ca2_ion (activates), CAMKMT (inhibits)
   https://reactome.org/content/detail/R-HSA-983705 https://reactome.org/content/detail/R-HSA-983695 https://reactome.org/content/detail/R-HSA-2871809
- PIP3/IP3R_complex: level 1 if sa337 = 1; otherwise 0
   inputs: PI(3,4,5)P3_simple_molecule (activates)
   https://reactome.org/content/detail/R-HSA-983705 https://reactome.org/content/detail/R-HSA-983695 https://reactome.org/content/detail/R-HSA-2029485 https://reactome.org/content/detail/R-HSA-2871809
- LTB-TNFSF14/LTBR_complex: level 1 if sa911 = 1 and sa910 = 1 or sa910 = 1 and sa906 = 1; otherwise 0
   inputs: LTB (activates), LTBR (activates), TNFSF14 (activates)
   https://reactome.org/content/detail/R-HSA-5668541
- CCL20/CCR6_complex: level 1 if sa711 = 1; otherwise 0
   inputs: CCL20 (activates)
   https://reactome.org/content/detail/R-HSA-380108
- CXCL6/CXCR1_complex: level 1 if sa683 = 1; otherwise 0
   inputs: CXCL6 (activates)
   https://reactome.org/content/detail/R-HSA-380108
- CX3CL1/CX3CR1_complex: level 1 if sa714 = 1; otherwise 0
   inputs: CX3CL1 (activates)
   https://reactome.org/content/detail/R-HSA-380108
- CCL2/CCR2_complex: level 1 if sa1118 = 1; otherwise 0
   inputs: CCL2_Extracellular_ligands (activates)
   PMID 38255988
- BAFF/BAFFR_complex: level 1 if sa65 = 1; otherwise 0
   inputs: TNFSF13B_Extracellular_ligands (activates)
   PMID 23684423
   https://reactome.org/content/detail/R-HSA-5668541
- BAFF-APRIL/BCMA_complex: level 1 if sa66 = 1 and sa1250 = 1 or sa65 = 1 and sa1250 = 1; otherwise 0
   inputs: TNFSF13 (activates), TNFRSF17 (activates), TNFSF13B_Extracellular_ligands (activates)
   PMID 23684423, PMID 23684423
   https://reactome.org/content/detail/R-HSA-5668541 https://reactome.org/content/detail/R-HSA-5668541
- CHUK/CHUK_complex: level 1 if sa894 = 1; otherwise 0
   inputs: MAP3K14 (activates)
   PMID 23684423
- EDA/EDAR_complex: level 1 if sa103 = 1; otherwise 0
   inputs: EDA (activates)
- CCL11/CCR3_complex: level 1 if sa1160 = 1; otherwise 0
   inputs: CCL11 (activates)
   https://reactome.org/content/detail/R-HSA-380108
- CCL16/CCR1_complex: level 1 if sa712 = 1; otherwise 0
   inputs: CCL16 (activates)
   https://reactome.org/content/detail/R-HSA-380108
- C3a/CA3R1_complex: level 1 if sa709 = 1; otherwise 0
   inputs: C3a (activates)
   https://reactome.org/content/detail/R-HSA-380108
- CXCL6/CXCR2_complex: level 1 if sa683 = 1 and sa686 = 1 or sa1721 = 1 and sa686 = 1; otherwise 0
   inputs: CXCL6 (activates), CXCR2 (activates), CXCL1_Extracellular_ligands (activates)
   https://reactome.org/content/detail/R-HSA-380108
- C5a/C5AR1_complex: level 1 if sa707 = 1; otherwise 0
   inputs: C5a (activates)
   https://reactome.org/content/detail/R-HSA-380108
- CXCL12/CXCR4_complex: level 1 if sa716 = 1; otherwise 0
   inputs: CXCL12_Extracellular_ligands (activates)
   https://reactome.org/content/detail/R-HSA-380108
- sialic_acid/CD22_complex: level 1 if sa961 = 1; otherwise 0
   inputs: sialic_acid_simple_molecule (activates)
   https://reactome.org/content/detail/R-HSA-983705 https://reactome.org/content/detail/R-HSA-983695
- CCL19-21/CCR7_complex: level 1 if sa1742 = 1 and sa699 = 1 or sa715 = 1 and sa699 = 1; otherwise 0
   inputs: CCL21_Extracellular_ligands (activates), CCR7 (activates), CCL19_Extracellular_ligands (activates)
   https://reactome.org/content/detail/R-HSA-380108
- LXA4-CCL23/FPR2_complex: level 1 if sa1739 = 1 and sa719 = 1 or sa719 = 1 and sa1740 = 1; otherwise 0
   inputs: LXA4 (activates), FPR2 (activates), CCL23 (activates)
   https://reactome.org/content/detail/R-HSA-380108
- IL1R_complex: level 1 if sa1395 = 1 and sa1396 = 1; otherwise 0
   inputs: IL1 (activates), IL1R1 (activates)
- CCL5/CCR5_complex: level 1 if sa1126 = 1; otherwise 0
   inputs: CCL5_Extracellular_ligands (activates)
- ICOSLG/ICOS_complex: level 1 if sa1141 = 1; otherwise 0
   inputs: ICOSLG (activates)
- TLR7/ssRNA_complex: level 1 if sa206 = 1 and sa1447 = 1; otherwise 0
   inputs: ssRNA_simple_molecule (activates), LAMP3 (activates)
   PMID 38472139
   https://reactome.org/content/detail/R-HSA-168181 https://reactome.org/content/detail/R-HSA-168898
- TRAF2/TRAF3_complex: level 1 if (csa104 = 1 or csa20 = 1 or csa105 = 1 or csa71 = 1 or csa123 = 1 or csa117 = 1 or csa116 = 1 or csa112 = 1) and sa897 = 0; otherwise 0
   inputs: CD40LG/CD40_complex (activates), BAFF/BAFFR_complex (activates), RANKL/RANK_complex (activates), TNF/TNFR2_complex (activates), LTB-TNFSF14/LTBR_complex (activates), BAFF-APRIL/BCMA_complex (activates), BAFF-APRIL/TACI_complex (activates), CD27/CD70_complex (activates), BIRC2_Cell (inhibits)
   PMID 23684423, PMID 10903733, PMID 25866827
   https://reactome.org/content/detail/R-HSA-9758274
- LCK/ZAP70_complex: level 1 if csa128 = 1 and sa1483 = 0 and sa1154 = 0; otherwise 0
   inputs: MHC1/B2M/TCR_complex (activates), PTPRC (inhibits), PTPN6 (inhibits)
- CCL25/CCR9_complex: level 1 if sa1298 = 1; otherwise 0
   inputs: CCL25 (activates)
- SA/SIGLEC1_complex: level 1 if sa961 = 1; otherwise 0
   inputs: sialic_acid_simple_molecule (activates)
- PDL1/PD1_complex: level 1 if sa1331 = 1; otherwise 0
   inputs: CD279 (activates)
- TNF/TNFR2_complex: level 1 if sa1168 = 1 and sa796 = 1; otherwise 0
   inputs: TNF_Extracellular_ligands (activates), TNFRSF1B (activates)
   https://reactome.org/content/detail/R-HSA-5668541
- TGF/TGFBR1_complex: level 1 if sa1355 = 1; otherwise 0
   inputs: TGFB1 (activates)
   PMID 30598637
- SMAD2/SMAD3_complex: level 1 if csa185 = 1; otherwise 0
   inputs: TGF/TGFBR1_complex (activates)
   PMID 30598637, PMID 32939030
- SMAD2/SMAD3/SMAD4_complex: level 1 if csa187 = 1 and sa1366 = 1; otherwise 0
   inputs: SMAD2/SMAD3_complex (activates), SMAD4 (activates)
   PMID 30598637, PMID 32939030
- TNFSF15/TNFRSF25_complex: level 1 if sa870 = 1; otherwise 0
   inputs: TNFSF15 (activates)
   https://reactome.org/content/detail/R-HSA-5668541
- FASL/FASR_complex: level 1 if sa1323 = 1 and sa1322 = 1; otherwise 0
   inputs: FASLG (activates), FAS (activates)
- MHC1/B2M/LILR_complex: level 1 if csa127 = 1; otherwise 0
   inputs: MHC1/B2M_complex (activates)
- CARD11/BCL10/MALT1_complex: level 1 if sa1237 = 1; otherwise 0
   inputs: PRKC (activates)
- AP1_complex: level 1 if sa1243 = 1 and sa1244 = 1; otherwise 0
   inputs: JUN_phosphorylated (activates), FOS_phosphorylated (activates)
- NFKB1/RELA_complex: level 1 if (csa21 = 1 or sa140 = 1 or sa1209 = 1) and sa102 = 0 and sa1761 = 0; otherwise 0
   inputs: TNFAIP3 (inhibits), NFKBIA (inhibits), CHUK/IKBKB/IKBKG_complex (activates), NFKB1_rna (activates), PRMT5 (activates)
   https://reactome.org/content/detail/R-HSA-983705 https://reactome.org/content/detail/R-HSA-2871837 https://reactome.org/content/detail/R-HSA-9758274 https://reactome.org/content/detail/R-HSA-975138
- TRAIL/TRAILR_complex: level 1 if sa1595 = 1 and sa1596 = 1; otherwise 0
   inputs: TNFSF10 (activates), TNFRSF10A,B (activates)
- VEGFA/VEGFR2_complex: level 1 if sa1705 = 1; otherwise 0
   inputs: VEGFA (activates)
   PMID 22513453
- CD80-86/CTLA4_complex: level 1 if sa1745 = 1 and sa1484 = 1 or sa1746 = 1 and sa1484 = 1; otherwise 0
   inputs: CD80 (activates), CTLA4 (activates), CD86 (activates)
- FLT3LG/FLT3_complex: level 1 if sa1717 = 1; otherwise 0
   inputs: FLT3LG (activates)
- CXCL5/CXCR2_complex: level 1 if sa691 = 1 and sa686 = 1; otherwise 0
   inputs: CXCL5 (activates), CXCR2 (activates)
   https://reactome.org/content/detail/R-HSA-380108
- IRF9: level 1 if sa495 = 1; otherwise 0
   inputs: IRF9_rna (activates)
   https://reactome.org/content/detail/R-HSA-877300
- TYK2_phosphorylated: level 1 if (csa2 = 1 or csa57 = 1 or csa63 = 1) and sa383 = 0 and sa1259 = 0 and sa1258 = 0; otherwise 0
   inputs: IFNA/IFNAR_complex (activates), IFNB/IFNAR_complex (activates), IL12/IL12R_complex (activates), SOCS1 (inhibits), SOCS2 (inhibits), SOCS3 (inhibits)
- JAK1_phosphorylated: level 1 if (csa2 = 1 or csa11 = 1 or csa58 = 1 or csa103 = 1 or csa57 = 1 or csa169 = 1 or csa193 = 1 or csa107 = 1) and sa383 = 0 and sa1154 = 0 and sa1259 = 0 and sa1258 = 0 and sa1682 = 0; otherwise 0
   inputs: IFNA/IFNAR_complex (activates), IFNG/IFNGR_complex (activates), IL7/IL7R_complex (activates), SOCS1 (inhibits), IL2/IL2R_complex (activates), IFNB/IFNAR_complex (activates), PTPN6 (inhibits), SOCS2 (inhibits), SOCS3 (inhibits), IL21/IL21R_complex (activates), IL15R_complex (activates), CISH (inhibits), IL6/IL6R_complex (activates)
   PMID 34224936
   https://reactome.org/content/detail/R-HSA-877300 https://reactome.org/content/detail/R-HSA-1266695
- STAT1_phosphorylated: level 1 if (sa8 = 1 or sa9 = 1) and sa261 = 1; otherwise 0
   inputs: STAT1 (activates), JAK1_phosphorylated (activates), TYK2_phosphorylated (activates)
- STAT2_phosphorylated: level 1 if sa9 = 1; otherwise 0
   inputs: TYK2_phosphorylated (activates)
- JAK2_phosphorylated: level 1 if (csa11 = 1 or csa63 = 1 or csa107 = 1) and sa383 = 0 and sa1259 = 0 and sa1258 = 0; otherwise 0
   inputs: IFNG/IFNGR_complex (activates), IL12/IL12R_complex (activates), SOCS1 (inhibits), SOCS2 (inhibits), SOCS3 (inhibits), IL6/IL6R_complex (activates)
   https://reactome.org/content/detail/R-HSA-877300
- TNFAIP3_rna: level 1 if csa37 = 1; otherwise 0
   inputs: RELA/NFKB1_complex (activates)
   PMID 26724675
- TNFAIP3: level 1 if sa100 = 1; otherwise 0
   inputs: TNFAIP3_rna (activates)
- Inflammation_phenotype: level 1 if sa452 = 1 or sa453 = 1 or sa454 = 1 or sa455 = 1 or sa449 = 1 or sa203 = 1 or sa1190 = 1 or sa578 = 1 or sa1265 = 1 or sa463 = 1 or sa464 = 1 or sa465 = 1 or sa468 = 1 or sa470 = 1 or sa458 = 1 or sa459 = 1 or sa460 = 1 or sa457 = 1 or sa503 = 1 or sa575 = 1 or sa576 = 1 or sa577 = 1 or sa579 = 1 or sa581 = 1 or sa267 = 1 or sa268 = 1 or sa1260 = 1 or sa562 = 1 or sa1604 = 1 or sa1603 = 1 or sa1602 = 1 or sa1510 = 1 or sa422 = 1 or sa1509 = 1 or sa1512 = 1 or sa1151 = 1 or sa1189 = 1 or sa1599 = 1 or sa835 = 1 or sa1200 = 1 or sa1600 = 1 or sa831 = 1 or sa1763 = 1 or sa1764 = 1; otherwise 0
   inputs: OAS1 (activates), OAS2 (activates), OAS3 (activates), OASL (activates), ISG20 (activates), IL15 (activates), IL23A (activates), TRIM21 (activates), TNF_Secreted_molecules (activates), IFITM1 (activates), IFITM2 (activates), IFITM3 (activates), IFI6 (activates), IFIT1 (activates), IFIT2 (activates), IFIT3 (activates), IFIT5 (activates), IFI35 (activates), IFI30 (activates), TRIM5 (activates), TRIM6 (activates), TRIM14 (activates), TRIM22 (activates), TRIM34 (activates), IFNA_Secreted_molecules (activates), IFNB1_Secreted_molecules (activates), IFNG (activates), FCGR1BP (activates), CXCL12_Secreted_molecules (activates), IL1B (activates), PTGS2 (activates), IL4 (activates), ISG15_rna (activates), IL2 (activates), CSF2 (activates), IL6 (activates), IL17A (activates), CXCL2 (activates), IL10 (activates), IL12 (activates), CXCL3 (activates), CXCL8 (activates), CCL3 (activates), CCL4 (activates)
- MYD88: level 1 if sa600 = 1 or csa49 = 1 or csa50 = 1 or csa51 = 1 or csa81 = 1 or csa173 = 1 or csa195 = 1; otherwise 0
   inputs: TIRAP (activates), TLR7/ssRNA_complex (activates), TLR8/ssRNA_complex (activates), CpG_DNA/TLR9_complex (activates), TLR5/flagellin_complex (activates), TLR10L/TLR10_complex (activates), IL1R_complex (activates)
   https://reactome.org/content/detail/R-HSA-168142https://reactome.org/content/detail/R-HSA-168176 https://reactome.org/content/detail/R-HSA-168138 https://reactome.org/content/detail/R-HSA-168181 https://reactome.org/content/detail/R-HSA-168898 https://reactome.org/content/detail/R-HSA-975871
- TRAF6: level 1 if (csa30 = 1 or csa52 = 1 or sa241 = 1 or csa104 = 1) and sa102 = 0; otherwise 0
   inputs: IRAK4/IRAK1,2/IRAKM_complex (activates), TLR3/dsRNA/PolyIC_complex (activates), TICAM1 (activates), CD40LG/CD40_complex (activates), TNFAIP3 (inhibits)
   https://reactome.org/content/detail/R-HSA-168164 https://reactome.org/content/detail/R-HSA-975138 https://reactome.org/content/detail/R-HSA-975871 https://reactome.org/content/detail/R-HSA-975155
- NFKB1_rna: level 1 if csa37 = 1; otherwise 0
   inputs: RELA/NFKB1_complex (activates)
- NFKB2_rna: level 1 if csa37 = 1; otherwise 0
   inputs: RELA/NFKB1_complex (activates)
- Lymphoid_organ_development_phenotype: level 1 if csa45 = 1 or csa100 = 1; otherwise 0
   inputs: NFKB2/RELB_complex (activates), CX3CL1/CX3CR1_complex (activates)
- EDARADD: level 1 if csa46 = 1; otherwise 0
   inputs: EDA/EDAR_complex (activates)
   https://reactome.org/content/detail/R-HSA-5668541
- IL15: level 1 if csa37 = 1 or csa51 = 1 or csa49 = 1; otherwise 0
   inputs: RELA/NFKB1_complex (activates), CpG_DNA/TLR9_complex (activates), TLR7/ssRNA_complex (activates)
   PMID 30671484, PMID 30671484
- IRF7_Cell: level 1 if sa494 = 1; otherwise 0
   inputs: IRF7_rna (activates)
- IRF7_nucleus: level 1 if sa222 = 1 and csa56 = 1; otherwise 0
   inputs: IRF7_Cell (activates), IKBKE/TBK1_complex (activates)
   https://reactome.org/content/detail/R-HSA-168164 https://reactome.org/content/detail/R-HSA-937061 https://reactome.org/content/detail/R-HSA-975155
- TRAF3: level 1 if sa241 = 1 or sa816 = 1; otherwise 0
   inputs: TICAM1 (activates), MAVS (activates)
   https://reactome.org/content/detail/R-HSA-936440 https://reactome.org/content/detail/R-HSA-168164 https://reactome.org/content/detail/R-HSA-937061
- TICAM1: level 1 if csa52 = 1 or sa634 = 1; otherwise 0
   inputs: TLR3/dsRNA/PolyIC_complex (activates), TICAM2 (activates)
   https://reactome.org/content/detail/R-HSA-168164 https://reactome.org/content/detail/R-HSA-168898 https://reactome.org/content/detail/R-HSA-937061
- MAP3K7_phosphorylated: level 1 if csa32 = 1; otherwise 0
   inputs: TAB1/TAB2/TAB3_complex (activates)